Organism: Homo sapiens

Regulation collected from pathway and interaction resources:
ATM (Serine-protein kinase ATM) acts on [this gene product] [SPIKE; PMID 17525332]
AR (Androgen receptor) regulates transcription of [this gene product] [HTRIdb; PMID 20610535]
ESR1 (Estrogen receptor) regulates transcription of [this gene product] [HTRIdb; PMID 18414489]
MYC (Myc proto-oncogene protein) regulates transcription of [this gene product] [HTRIdb; PMID 18414489]
Binding partners, no direction known: TSEN54 [HINT, HuRI, IntAct; PMID 33961781, 37028420, 37231152, 37231153, 37770519, 25416956, 32296183]

Intercellular roles and location: intracellular, transmembrane

Target: TSEN2
Identifier: Q8NCE0
Protein name: tRNA-splicing endonuclease subunit Sen2